# Other types of O-glycan biosynthesis
Organism: Homo sapiens
Source: KEGG-PC, pathway

Members (12):
- B3GLCT, B4GALT3, GXYLT1, LFNG, MGAT5B, OGT, PLOD3, POFUT1, POGLUT1, POMGNT1, POMT1, ST6GAL1